Two subtype views of lncRNA-NEAT1 gene
Mechanism of action of lncRNA-NEAT1 in immune diseases. Ruo-Xuan Zhang, et al. Front Genet. 2025;16(NA). PMC11919857, F2

Two subtype views of lncRNA-NEAT1 gene. Schematic diagram of the generation and functions of the two subtypes of the lncRNA - NEAT1 gene. Researchers Sun et al. (2018) used gene - editing techniques (such as the CRISPR/Cas9 system) to edit the NEAT1 gene in human cell lines (such as HEK293T cells), and analyzed transcript changes by RNA sequencing (RNA - seq) to determine the generation pathways of NEAT1_1 and NEAT1_2. Fluorescent labeling combined with confocal microscopy was used to track the localization and functional manifestations of the two subtypes within cells. Functional verification experiments included silencing or overexpressing NEAT1_1 and NEAT1_2, and detecting changes in relevant indicators such as cell stress (Zhang J. et al., 2019), viral infection (Li et al., 2020a) and tumor cell proliferation (Wang Z. et al., 2023)

Automatic matches of the figure's words to Homo sapiens gene names (unchecked): NEAT1, ERVW-4, THEMIS, CLDN10, DEPP1, GOPC
